MNXR154332: Acyl-CoA dehydrogenase (14:1(5Z))

Reaction: (2E,5Z)-tetradecadienoyl-CoA (MNXM1094252) + FADH2 (MNXM1105762) = (5Z)-tetradecenoyl-CoA (MNXM1101197) + FAD (MNXM1364149)
Not balanced or not checked.
Compounds:
- (2E,5Z)-tetradecadienoyl-CoA (MNXM1094252; biggM:td25coa)
- FADH2 (MNXM1105762; chebi:58307), C27H33N9O15P2, charge -2, SMILES CC1=CC2=C(C=C1C)N(C[C@H](O)[C@H](O)[C@H](O)COP(=O)([O-])OP(=O)([O-])OC[C@H]1O[C@@H](N3C=NC4=C3N=CN=C4N)[C@H](O)[C@@H]1O)C1=C(N2)C(=O)NC(=O)N1
- (5Z)-tetradecenoyl-CoA (MNXM1101197; chebi:84650), C35H56N7O17P3S, charge -4, SMILES CCCCCCCC/C=C\CCCC(=O)SCCNC(=O)CCNC(=O)[C@H](O)C(C)(C)COP(=O)([O-])OP(=O)([O-])OC[C@H]1O[C@@H](N2C=NC3=C2N=CN=C3N)[C@H](O)[C@@H]1OP(=O)([O-])[O-]
- FAD (MNXM1364149; chebi:57692), C27H33N9O15P2, charge 0, SMILES CC1=CC2=C(C=C1C)N(C[C@H](O)[C@H](O)[C@H](O)COP(=O)(O)OP(=O)(O)OC[C@H]1O[C@@H](N3C=NC4=C3N=CN=C4N)[C@H](O)[C@@H]1O)C1=NC(=O)NC(=O)C1=N2

The same reaction in each source database:
- BiGG ACOADH141_5Z_m (Acyl-CoA dehydrogenase (14:1(5Z))): Flavin adenine dinucleotide reduced + (2E,5Z)-tetradecadienoyl-CoA = Flavin adenine dinucleotide oxidized + (5Z)-tetradecenoyl-CoA
